# HPX
Organism: Homo sapiens
Protein name: Hemopexin

Receptors in cell-cell communication lists:
- LRP1 (Prolow-density lipoprotein receptor-related protein 1): listed by CellTalkDB, ConnectomeDB2025, LIANA consensus, LRdb, NicheNet v2, OmniPath ligrecextra; PMID 31078524, 15947085